Candidate Homo sapiens genes, from OCR of the figure and alias matching: CDK4, CDK6, CDK2

Caption: Schematic representation of the signaling pathways regulating osteoblast-like cells proliferation in response to OSS. OSS induces proliferation in osteoblast-like cells through activation of the PI3K/Akt/mTOR/p70S6K pathway, which is mediated by αvβ3 and β1 integrins through their association with FAK and Shc, which play synergistic roles to cooperate with PI3K subunit p85 to form FAK·Shc·p85 heteromeric complexes. Shc may interact with αvβ3 and β1 integrins in response to OSS by direct association with these integrins using the SH2 domain or via the association with FAK through the tyrosine 397 residue of FAK. Thus, FAK is required for maximal activation of αvβ3 and β1 integrins (using integrin/Shc association as readouts) in response to OSS. In addition to Akt, ERK is also downstream from PI3K and required for the OSS activation of mTOR/p70S6K, which in turn are required for the OSS modulation of cell cycle regulatory protein expression and induction of bone formation-related genes.
Paper: Oscillatory Flow-induced Proliferation of Osteoblast-like Cells Is Mediated by αvβ3 and β1 Integrins through Synergistic Interactions of Focal Adhesion Kinase and Shc with Phosphatidylinositol 3-Kinase and the Akt/mTOR/p70S6K Pathway. Ding-Yu Lee, et al. J Biol Chem. 2010 Jan 1;285(1):30-42. PMC2804177, FIGURE 9
Pathway figure: The signaling pathways regulating osteoblast-like cells proliferation in response to OSS
